Chlophedianol Drug Metabolism Pathway (PW147038)

Organism: Homo sapiens
Category: Metabolic

Compounds and other labels in the diagram
Chlophedianol